Cofactors CoABiosynthesis in Plasmodium falciparum
Subsystem of Plata2010_P_falciparum_iTH366 (BioModels MODEL1007060000), a genome-scale metabolic model of Plasmodium falciparum. It holds 6 reactions and 8 genes.

reaction | equation | compartment | EC | gene rule | PMID
holo-[acyl-carrier-protein]_synthase | apoprotein acyl carrier protein RHO + CoA -> acyl carrier protein + H_H + Adenosine 3 5 bisphosphate | cytosol | 2.7.8.7 | PFD0980w | -
Phosphopantothenoylcysteine_decarboxylase | N R 4 Phosphopantothenoyl L cysteine + H_H -> CO2_CO2 + Pantetheine 4 phosphate | cytosol | 4.1.1.36 | MAL8P1_81 | -
pantetheine-phosphate_adenylyltransferase | ATP_C10H12N5O13P3 + H_H + Pantetheine 4 phosphate -> Dephospho CoA + Diphosphate_HO7P2 | cytosol | 2.7.7.3 | PF07_0018 | -
dephospho-CoA_kinase | ATP_C10H12N5O13P3 + Dephospho CoA -> ADP_C10H12N5O10P2 + CoA + H_H | apicoplast | 2.7.1.24 | PF14_0415 | -
pantothenate_kinase | ATP_C10H12N5O13P3 + R Pantothenate -> D 4 Phosphopantothenate + ADP_C10H12N5O10P2 + H_H | cytosol | 2.7.1.33 | (PF14_0200) or (PF14_0354) | -
phosphopantothenate-cysteine_ligase | D 4 Phosphopantothenate + CTP_C9H12N3O14P3 + L Cysteine -> N R 4 Phosphopantothenoyl L cysteine + CMP_C9H12N3O8P + H_H + Diphosphate_HO7P2 | cytosol | 6.3.2.5 | (PF11_0036) or (PFD0610w) | -